An enzyme class
Reactions measured:
- ATP + Adenylylsulfate <-> ADP + 3'-Phosphoadenylyl sulfate
- ATP + Adenosine-5'-phosphoselenate <-> ADP + 3'-Phosphoadenylylselenate

EC 2.7.1.25, adenylyl-sulfate kinase (SABIO-RK enzyme)
Other names: ATP:adenylyl-sulfate 3'-phosphotransferase; adenylylsulfate kinase (phosphorylating); 5'-phosphoadenosine sulfate kinase; adenosine 5'-phosphosulfate kinase; adenosine phosphosulfate kinase; adenosine phosphosulfokinase; adenosine-5'-phosphosulfate-3'-phosphokinase; APS kinase
Class: Transferases > Transferring phosphorous-containing groups > Phosphotransferases with an alcohol group as acceptor